Reaction catalysed:
- [fructose-bisphosphate aldolase]-L-lysine + 3 S-adenosyl-L-methionine = [fructose-bisphosphate aldolase]-N(6),N(6),N(6)-trimethyl-L-lysine + 3 S-adenosyl-L-homocysteine + 3 H(+)
Rhea reactions: [fructose-bisphosphate aldolase]-L-lysine + 3 S-adenosyl-L-methionine = [fructose-bisphosphate aldolase]-N(6),N(6),N(6)-trimethyl-L-lysine + 3 S-adenosyl-L-homocysteine + 3 H(+) (RHEA:51000)

Swiss-Prot proteins (2 in 2 organisms):
- Arabidopsis thaliana (Mouse-ear cress): LSMT-L (Q9XI84)
- Pisum sativum (Garden pea) (Lathyrus oleraceus): RBCMT (Q43088)

This is EC 2.1.1.259, [fructose-bisphosphate aldolase]-lysine N-methyltransferase.
Other names: ribulose-bisphosphate-carboxylase/oxygenase N-methyltransferase; RuBisCO methyltransferase; S-adenosyl-L-methionine:[3-phospho-D-glycerate-carboxy-lyase (dimerizing)]-lysine 6-N-methyltransferase
Class: Transferases (EC 2.-.-.-) > Transferring one-carbon groups (EC 2.1.-.-) > Methyltransferases (EC 2.1.1.-)
Comments:
- The enzyme methylates a conserved lysine in the C-terminal part of higher plant fructose-bisphosphate aldolase (EC 4.1.2.13).
- The enzyme from pea (Pisum sativum) also methylates Lys-14 in the large subunits of hexadecameric higher plant ribulose-bisphosphate-carboxylase (EC 4.1.1.39), but that from Arabidopsis thaliana does not.
